alkyl,acyl-3-O-b-D-galactosyl-sn-glycerol

SwissLipids class SLM:000389799.
Parent class: glycosyldiradylglycerols
Formula: C9H16O8R2
SMILES: OC[C@H]1O[C@@H](OC[C@@H](CO[*])O[*])[C@H](O)[C@@H](O)[C@H]1O
ChEBI: CHEBI:83262
Lipid structures in the class: 1